Organism: Rattus norvegicus

Receptors in cell-cell communication lists:
- Cd44 (CD44 antigen): listed by ConnectomeDB2025; inferred from the human pair; PMID 7532176
- Cspg4 (Chondroitin sulfate proteoglycan 4): listed by ConnectomeDB2025; inferred from the human pair; PMID 23124902
- Fgfr1 (Fibroblast growth factor receptor 1): listed by ConnectomeDB2025; inferred from the human pair; PMID 10950949, 21914781, 24509440
- Fgfr2: listed by ConnectomeDB2025; inferred from the human pair; PMID 10950949
- Fgfr3: listed by ConnectomeDB2025; inferred from the human pair; PMID 10574949, 21894939
- Fgfr4 (Fibroblast growth factor receptor 4): listed by ConnectomeDB2025; inferred from the human pair; PMID 10950949, 8530375
- Fgfrl1 (Fibroblast growth factor receptor-like 1): listed by ConnectomeDB2025; inferred from the human pair; PMID 11418238
- Gpc4: listed by ConnectomeDB2025; PMID 11066092
- Itgav: listed by ConnectomeDB2025; inferred from the human pair; PMID 28302677
- Itgb3 (Integrin beta-3): listed by ConnectomeDB2025; inferred from the human pair; PMID 28302677
- Lyve1: listed by ConnectomeDB2025; inferred from the human pair; PMID 23264596
- Nrp1 (Neuropilin-1): listed by ConnectomeDB2025; inferred from the human pair; PMID 15695515
- Sdc1 (Syndecan-1): listed by ConnectomeDB2025; inferred from the human pair; PMID 15226297, 16982797
- Sdc2 (Syndecan-2): listed by ConnectomeDB2025; inferred from the human pair; PMID 7524669
- Sdc3 (Syndecan-3): listed by ConnectomeDB2025; inferred from the human pair; PMID 8344959
- Sdc4 (Syndecan-4): listed by ConnectomeDB2025; inferred from the human pair; PMID 15226297, 8621465
- Tgfbr3 (Transforming growth factor beta receptor type 3): listed by ConnectomeDB2025; inferred from the human pair; PMID 24216509

Ligand: Fgf2
Protein name: Fibroblast growth factor 2